Sphingomyelin (iso-d17:0)

SwissLipids class SLM:000399793.
Abbreviation: SM(iso-d17:0)
Synonyms: N-acyl-15-methylhexadecasphinganine-1-phosphocholine
Parent class: Sphingomyelin
Formula: C23H48N2O6PR
SMILES: CC(C)CCCCCCCCCCC[C@@H](O)[C@H](COP([O-])(=O)OCC[N+](C)(C)C)NC([*])=O
ChEBI: CHEBI:82899
Lipid structures in the class: 85